Organism: Clostridium difficile 630
Source: RegPrecise 3
Regulator type: Transcription factor
Regulation mode: repressor (activator)
Size: 123 genes in 59 operons
Method: comparative genomics reconstruction; positions are relative to the first gene's start codon

Regulated operons:
Operon CD1586-CD1587-CD1588
  Site: TAGAAAAGGTTATCAT at 112 (score 5.1)
  CD1586: hypothetical protein
  CD1587: Ribose ABC transport system, ATP-binding protein RbsA (TC 3.A.1.2.1)
  CD1588: Ribose ABC transport system, permease protein RbsC (TC 3.A.1.2.1)
Operon CD1768
  Site: GAGAAAAGGTTTTGTT at -51 (score 5.1)
  CD1768: hypothetical protein
Operon CD2625
  Sites: AGGATAACGTTATCAT at -60 (score 5.1); AGGAACAGGTTTACTT at 17 (score 4.8)
  CD2625: Perfringolysin O regulator protein PfoR
Operon CD2795
  Site: AAAAAAATATTATCAT at 12 (score 4.5)
  CD2795: N-acetylmuramoyl-L-alanine amidase
Operon CD2385
  Site: TAGAACTCATTTTGAT at 221 (score 4)
  CD2385 (CD2485): Xaa-Pro dipeptidase (EC 3.4.13.9)
Operon tdcB
  Site: TAAAAATCGTTTACAT at -94 (score 4.5)
  tdcB (CD2514): Threonine dehydratase (EC 4.3.1.19)
Operon rbsR-rbsK-rbsB-rbsA-rbsC
  Site: AGTAAAACGGTTTCCT at -27 (score 4.3)
  rbsR (CD0298): Ribose operon repressor
  rbsK (CD0299): Ribokinase (EC 2.7.1.15)
  rbsB (CD0300): Ribose ABC transport system, periplasmic ribose-binding protein RbsB (TC 3.A.1.2.1)
  rbsA (CD0301): Ribose ABC transport system, ATP-binding protein RbsA (TC 3.A.1.2.1)
  rbsC (CD0302): Ribose ABC transport system, permease protein RbsC (TC 3.A.1.2.1)
Operon CD0530-CD0529-CD0528
  Sites: AGGAAAACGTATTATA at -79 (score 4.1); TAAAAAACATTTTATT at 11 (score 4.1)
  CD0530: Membrane protein, putative
  CD0529: Conserved protein
  CD0528: N-acyl-L-amino acid amidohydrolase (EC 3.5.1.14)
Operon CD2693
  Site: AAGAAAAAAATAGGTT at 3 (score 4)
  CD2693: putative sodium:dicarboxylate symporter
Operon hadA-hadI-hadB-hadC-acdB-etfB1-etfA1
  Site: AGGAAAACGTTATGCT at -11 (score 4.9)
  hadA (CD0395): Hydroxyproline dehydratase putative
  hadI (CD0396): Benzoyl-CoA reductase subunit BadG (EC 1.3.99.15)
  hadB (CD0397): Benzoyl-CoA reductase subunit BadE (EC 1.3.99.15)
  hadC (CD0398): Subunit of oxygen-sensitive 2-hydroxyisocaproyl-CoA dehydratase
  acdB (CD0399): Butyryl-CoA dehydrogenase (EC 1.3.99.2)
  etfB1 (CD0400): Electron transfer flavoprotein, beta subunit
  etfA1 (CD0401): Electron transfer flavoprotein, alpha subunit
Operon CD3218
  Site: GAGTTAACGTTTTCAA at 253 (score 4.3)
  CD3218: hypothetical protein
Operon cstA
  Site: TGGAAATAGTTTTCTT at -68 (score 5)
  cstA (CD2600): Carbon starvation protein A
Operon CD0201
  Site: GAGAAAATGTTTACAG at 78 (score 4.5)
  CD0201: Chromate transport protein
Operon prdA-CD3243-prdB-prdC-CD3239-CD3238-prdF
  Site: GAGAAAATGTTTACAA at -294 (score 4.9)
  prdA (CD3244): D-proline reductase, 23 kDa subunit (EC 1.21.4.1)
  CD3243: hypothetical protein
  prdB (CD3241): proline reductase
  prdC (CD3240): Proline reductase proprotein, two subunits
  CD3239: Proline reductase proprotein, two subunits
  CD3238: Proline reductase proprotein, two subunits
  prdF (CD3237): Proline racemase (EC 5.1.1.4)
Operon CD0279A
  Sites: AAGAAAACGTTATTAC at -370 (score 4.2); AATAAAAAGATTTTTA at -325 (score 3.9)
  CD0279A: hypothetical protein
Operon licB-celB-celF-CD2881-celC
  Site: ATGAAAAAGTTTTCTT at -187 (score 5.2)
  licB (CD2884): PTS system, cellobiose-specific IIB component (EC 2.7.1.69)
  celB (CD2883): PTS system, cellobiose-specific IIC component (EC 2.7.1.69)
  celF (CD2882): 6-phospho-beta-glucosidase (EC 3.2.1.86)
  CD2881: Cellobiose phosphotransferase system YdjC-like protein
  celC (CD2880): PTS system, cellobiose-specific IIA component (EC 2.7.1.69)
Operon rlmH
  Site: AAGAAAAGGCTTTCTA at 69 (score 4.6)
  rlmH (CD3649): LSU m3Psi1915 methyltransferase RlmH
Operon CD3664
  Site: AAGAAAACATTTTCAT at -31 (score 5.4)
  CD3664: Aspartate aminotransferase (AspB-4) (EC 2.6.1.1)
Operon CD0209
  Site: ATGAAAAAGTTACCAA at 0 (score 4.1)
  CD0209: probable tagatose 6-phosphate kinase
Operon CD1536-aspB
  Site: AAGAAAACGATTTTGT at 232 (score 4.3)
  CD1536: putative electron-transfer protein
  aspB (CD1537): Pyridine nucleotide-disulphide oxidoreductase family protein
Operon CD1477-feoA1-feoB1
  Site: AAGATAACGATTGCTT at -51 (score 4.7)
  CD1477: hypothetical protein
  feoA1 (CD1478): Ferrous iron transport protein A
  feoB1 (CD1479): Ferrous iron transport protein B
Operon brnQ
  Site: GGGAAAACGTTAACAA at -105 (score 4.8)
  brnQ (CD2702): Branched-chain amino acid transport system carrier protein
Operon grdX-trxB3
  Site: AGGAAATCGTTTGGAT at 197 (score 4.5)
  grdX (CD2357): GrdX protein
  trxB3 (CD2356): Thioredoxin reductase (EC 1.8.1.9)
Operon grdE
  Site: AGAAAAAGGTTTTTAT at -211 (score 4.4)
  grdE (CD2354): Glycine reductase component B beta subunit (EC 1.21.4.2) / Glycine reductase component B alpha subunit (EC 1.21.4.2)
Operon trxA2
  Site: AAGAAAATGTTAGATT at -6 (score 4.2)
  trxA2 (CD2355): Thioredoxin
Operon gcvPB-gcvPB
  Site: GTGAAAATGTTATTTT at -493 (score 4.1)
  gcvPB (CD1657): Glycine dehydrogenase [decarboxylating] (glycine cleavage system P2 protein) (EC 1.4.4.2)
  gcvPB (CD1658): Glycine dehydrogenase [decarboxylating] (glycine cleavage system P2 protein) (EC 1.4.4.2)
Operon rnfC-rnfD-rnfG-rnfE-rnfA-rnfB
  Site: ATGAAAAGGATTGTTT at -184 (score 3.8)
  rnfC (CD1137): Electron transport complex protein RnfC
  rnfD (CD1138): Electron transport complex protein RnfD
  rnfG (CD1139): Electron transport complex protein RnfG
  rnfE (CD1140): Electron transport complex protein RnfE
  rnfA (CD1141): Electron transport complex protein RnfA
  rnfB (CD1142): Electron transport complex protein RnfB
Operon CD0850
  Site: TTGAAAATGTTTTGGT at 169 (score 4)
  CD0850: hypothetical protein
Operon ldhA
  Sites: CAAAAAAAGTTTTCAT at -319 (score 4.6); AAAATAACAATTTCTT at -207 (score 4.3); GGGAAAACAATTTCAA at -130 (score 4.7)
  ldhA (CD0394): D-lactate dehydrogenase (EC 1.1.1.28)
Operon tagK-tagT-gatY
  Site: GTGAAAAGATTTTCAT at -68 (score 4.8)
  tagK (CD3076): 1-phosphofructokinase (EC 2.7.1.56)
  tagT (CD3075): PTS system, fructose-specific IIBC component (EC 2.7.1.69)
  gatY (CD3074): Tagatose 1,6-diphosphate aldolase (EC 4.1.2.40)
Operon CD0183
  Site: AAGAAAAAGATATTAA at 3 (score 4.1)
  CD0183: Invasion associated protein p60
Operon spoIIAA-spoIIAB-sigF
  Site: AAGAAATAGATAACTT at 88 (score 4.5)
  spoIIAA (CD0770): anti-sigma F factor antagonist (spoIIAA-2); anti sigma b factor antagonist RsbV
  spoIIAB (CD0771): Anti-sigma F factor (EC 2.7.11.1)
  sigF (CD0772): RNA polymerase sporulation specific sigma factor SigF
Operon CD0177
  Site: TGAAAAAATTTTACTT at -88 (score 4.1)
  CD0177: Cyclopropane-fatty-acyl-phospholipid synthase (EC 2.1.1.79)
Operon CD2791
  Site: AAGAAAAAGTTTATAT at -131 (score 4.7)
  CD2791: cell surface protein (putative S-layer protein precursor)
Operon CD2111
  Site: TAGAAAATGTTTGCAG at -6 (score 4.2)
  CD2111: Glycerol-3-phosphate regulon repressor
Operon dltD-dltA-dltB-dltC
  Site: GAGAAAAGGATATTAT at 184 (score 4.3)
  dltD (CD2854): Poly(glycerophosphate chain) D-alanine transfer protein DltD
  dltA (CD2853): D-alanine--poly(phosphoribitol) ligase subunit 1 (EC 6.1.1.13)
  dltB (CD2852): D-alanyl transfer protein DltB
  dltC (CD2851): D-alanine--poly(phosphoribitol) ligase subunit 2 (EC 6.1.1.13)
Operon CD0830
  Site: AAGAAAAAATTATATA at -269 (score 4.2)
  CD0830: Transporter
Operon ptsH
  Site: AGGAAAACAATTTTAA at -55 (score 4.2)
  ptsH (CD2756): Phosphocarrier protein of PTS system
Operon CD2344-cat1-sucD
  Site: AAGATAAAATTTTTTT at -153 (score 4.3)
  CD2344: putative transport protein
  cat1 (CD2343): Succinyl-CoA:coenzyme A transferase (EC 2.8.3.-)
  sucD (CD2342): Succinate-semialdehyde dehydrogenase, CoA-dependent
Operon gatA-gatB-gatC-gatD-gatD2
  Site: GGGAAAACATTTTCTT at -114 (score 5.3)
  gatA (CD2327): PTS system, galactitol-specific IIA component (EC 2.7.1.69)
  gatB (CD2326): PTS system, galactitol-specific IIB component (EC 2.7.1.69)
  gatC (CD2325): PTS system, galactitol-specific IIC component (EC 2.7.1.69)
  gatD (CD2324): Galactitol-1-phosphate 5-dehydrogenase (EC 1.1.1.251)
  gatD2 (CD2323): Galactitol-1-phosphate 5-dehydrogenase (EC 1.1.1.251)
Operon ung
  Site: TTGAAAAAGATTACTA at 46 (score 4.3)
  ung (CD2481): Uracil-DNA glycosylase, family 1
Operon porA-porB-vorA
  Site: GAGAAAAGGTATGCAA at -10 (score 4)
  porA (CD2429): Pyruvate synthase alpha chain (EC 1.2.7.1)
  porB (CD2428): Pyruvate synthase subunit porB (EC 1.2.7.1)
  vorA (CD2427): Ketoisovalerate oxidoreductase subunit vorA (EC 1.-.-.-)
Operon CD2347
  Sites: AAGATAAAATTTATTA at -31 (score 3.8); CAGAAAAGGTTTGCAA at 175 (score 4.3)
  CD2347: Xaa-Pro dipeptidase (EC 3.4.13.9)
Operon CD2283-CD2282-CD2281-CD2280
  Sites: GAAAAAACATTTTATA at -101 (score 3.9); TAGAAAAAAATATCAA at -71 (score 4.3); AGGAAATTATTATGAA at -11 (score 3.9)
  CD2283: NtrC family Transcriptional regulator, ATPase domain
  CD2282: PTS system, galactitol-specific IIA component (EC 2.7.1.69)
  CD2281: PTS system, IIb component
  CD2280: PTS system, galactitol-specific IIC component (EC 2.7.1.69)
Operon nanE-nanA-nanP
  Site: AAGAAAAAGTTTTCAT at -73 (score 5.6)
  nanE (CD2241): N-acetylmannosamine-6-phosphate 2-epimerase (EC 5.1.3.9)
  nanA (CD2240): N-acetylneuraminate lyase (EC 4.1.3.3)
  nanP (CD2239): Predicted sialic acid transporter
Operon spoVS
  Site: AAATAAAGGTTTTCTT at -143 (score 4.4)
  spoVS (CD1935): Stage V sporulation protein required for dehydratation of the spore core and assembly of the coat (SpoVS)
Operon eutH
  Site: GGGAAAACGATACCAA at -75 (score 4.2)
  eutH (CD0742): Ethanolamine permease
Operon CD0679-CD0680
  Sites: ATGATAACATTTTCTT at -168 (score 4.7); AGGAAATCGTATGCAT at -66 (score 4.2); AAGAAATTATTTTGAA at 32 (score 4.2)
  CD0679: hypothetical protein
  CD0680: hypothetical protein
Operon gapN
  Sites: AGAAAAACGTTAACTT at -123 (score 4.8); AAAGAAATGTTTACAT at -75 (score 4.1)
  gapN (CD0580): Non-phosphorylating glyceraldehyde-3-phosphate dehydrogenase (NADP) (EC 1.2.1.9)
Operon virS
  Site: GAGAAAAGGATTTCTA at 93 (score 4.9)
  virS (CD0576): virS protein
Operon CD1321-dapG
  Sites: AGAAAAAGGATTTTTT at -124 (score 4.1); AGGAAATAGTTAACTT at 25 (score 4.8)
  CD1321: hypothetical protein
  dapG (CD1322): Aspartokinase (EC 2.7.2.4)
Operon spo0A
  Sites: ATTAAAAAATTTTATT at -134 (score 3.8); TGTAAAAAGTTTAGTT at -41 (score 4.3); AAGAAGATGTTTTTTA at -16 (score 3.9)
  spo0A (CD1214): Stage 0 sporulation two-component response regulator (Spo0A)
Operon CD2173-CD2172
  Site: GAGAAAAAATTATAAA at 55 (score 4)
  CD2173: N-acyl-L-amino acid amidohydrolase (EC 3.5.1.14)
  CD2172: Amino acid ABC transporter, ATP-binding protein
Operon CD1385-CD1386-CD1387
  Sites: AAGAAAAGATATTGTT at -146 (score 4.2); AAGAACAGATTTTGCT at -127 (score 4.2); AAGAAAGCGTTTTGAA at -110 (score 4.4); TCGAAAAAAATAACTT at -55 (score 3.9)
  CD1385: Transporter
  CD1386: Allophanate hydrolase 2 subunit 1 (EC 3.5.1.54)
  CD1387: Allophanate hydrolase 2 subunit 2 (EC 3.5.1.54)
Operon CD1893
  Sites: TAGAAATCGTTTAATT at -153 (score 4.3); TATAAAACGTTTTCTT at -76 (score 5.1)
  CD1893: COG3760, similarity to aminoacyl-tRNA editing enzymes YbaK, ProX
Operon CD2879
  Site: TAGATAAGGTTTTCTT at -127 (score 5)
  CD2879: hypothetical protein
Operon cggR
  Sites: AAAATAAAAATATCTT at -80 (score 4); AGGAGAACATTATCAA at 108 (score 4.2)
  cggR (CD3175): Central glycolytic genes regulator
Operon malX-CD1337-glvG
  Sites: ATGAAAAAAATTACAA at -142 (score 4.2); TTGAAAAAATTTACAG at -141 (score 3.9); TAGAAAACGTTTTAAA at -39 (score 4.6)
  malX (CD1336): PTS system, maltose and glucose-specific IIC component (EC 2.7.1.69) / PTS system, maltose and glucose-specific IIB component (EC 2.7.1.69)
  CD1337: Transcriptional regulator, RpiR family
  glvG (CD1338): Maltose-6'-phosphate glucosidase (EC 3.2.1.122)
Operon oppB-oppC-oppA-oppD
  Sites: AGCAAAAGGTTTAAAT at -305 (score 4); AGGAATTGGTTTACCA at -302 (score 3.8); AATAAAATAATTTGAT at -197 (score 4.1); TTGAAAAAGTTTTTTC at -186 (score 3.8); GAAAAAGTTTTTTCTT at -184 (score 3.6)
  oppB (CD0853): Oligopeptide transport system permease protein OppB (TC 3.A.1.5.1)
  oppC (CD0854): Peptide ABC transporter, permease protein
  oppA (CD0855): Oligopeptide ABC transporter oligopeptide-binding protein
  oppD (CD0856): Oligopeptide transport ATP-binding protein OppD (TC 3.A.1.5.1)

Regulon: CcpA regulon
Biological process: Carbon catabolism; Carbohydrate metabolism
Effector: HPr, phosphocarrier protein
Regulator family: LacI
Regulator locus tag: CD1064
Regulog: CcpA - Clostridia-2
